prph (ZFIN:ZDB-GENE-990415-207)
GO-CAM causal activity model. Organism: Danio rerio.

Annotated activities:
- prph acts causally upstream of or within tissue regeneration [expression pattern: PMID 16205622]